An enzyme

## Reaction
* coelenterazine h + O2 = excited coelenteramide h monoanion + CO2 (over-all reaction)
* (1a) coelenterazine h + O2 = coelenterazine h dioxetanone
* (1b) coelenterazine h dioxetanone = excited coelenteramide h monoanion + CO2

## Reactions in KEGG
* Renilla luciferin + Oxygen <=> Oxidized Renilla luciferin + CO2 (R03137)

## Substrates
* coelenterazine h; O2; coelenterazine h dioxetanone

## Products
* excited coelenteramide h monoanion; CO2; coelenterazine h dioxetanone

Name of this enzyme: Renilla-type luciferase
EC 1.13.12.5
Class: Oxidoreductases > Acting on single donors with incorporation of molecular oxygen (oxygenases) > With incorporation of one atom of oxygen (internal monooxygenases or internal mixed-function oxidases)
Systematic name: coelenterazine h:oxygen 2-oxidoreductase (decarboxylating)
Also called: Renilla-luciferin 2-monooxygenase; luciferase (Renilla luciferin); Renilla-luciferin:oxygen 2-oxidoreductase (decarboxylating)

## Comment
* This enzyme has been studied from the soft coral Renilla reniformis. Before the reaction occurs the substrate is sequestered by a coelenterazine-binding protein. Elevation in the concentration of calcium ions releases the substrate, which then interacts with the luciferase. Upon binding the substrate, the enzyme catalyses an oxygenation, producing a very short-lived hydroperoxide that cyclizes into a dioxetanone structure, which collapses, releasing a CO2 molecule. The spontaneous breakdown of the dioxetanone releases the energy (about 50 kcal/mole) that is necessary to generate the excited state of the coelenteramide product, which is the singlet form of the monoanion. In vivo the product undergoes the process of nonradiative energy transfer to an accessory protein, a green fluorescent protein (GFP), which results in green bioluminescence. In vitro, in the absence of GFP, the product emits blue light.

## Orthologs
* renilla-luciferin 2-monooxygenase (luci, K18053)

## History
* EC 1.13.12.5 created 1976, modified 1981, modified 1982, modified 2004, modified 2017

## References
* Cormier MJ et al. Bioluminescence in coelenterates. Biochim Biophys Acta 346:137-64 (1974) PMID:4154104
* Hori K et al. Renilla luciferin as the substrate for calcium induced photoprotein bioluminescence. Assignment of luciferin tautomers in aequorin and mnemiopsin. Biochemistry 14:2371-6 (1975) PMID:237531
* Anderson JM et al. Mechanism of calcium induction of Renilla bioluminescence. Involvement of a calcium-triggered luciferin binding protein. Biochemistry 13:1195-200 (1974) PMID:4149963
* Shimomura O and Johnson FH. Chemical nature of bioluminescence systems in coelenterates. Proc Natl Acad Sci U S A 72:1546-9 (1975) PMID:236561
* Charbonneau H and Cormier MJ. Ca2+-induced bioluminescence in Renilla reniformis. Purification and characterization of a calcium-triggered luciferin-binding protein. J Biol Chem 254:769-80 (1979) PMID:33174
* Lorenz WW et al. Isolation and expression of a cDNA encoding Renilla reniformis luciferase. Proc Natl Acad Sci U S A 88:4438-42 (1991) PMID:1674607
* Loening AM et al. Crystal structures of the luciferase and green fluorescent protein from Renilla reniformis. J Mol Biol 374:1017-28 (2007) PMID:17980388
